Network: Glutamate transport in synapse
KEGG network element N01886, Homo sapiens
Type: Reference

Definition:
Glutamine -- GLS -> Glutamate(cyto) -- vGLUT -> Glutamate(vesicular)

Steps:
1. Glutamine (L-Glutamine) is converted or moved to Glutamate(cyto) (L-Glutamate) by GLS (GLS, GLS2).
2. Glutamate(cyto) is converted or moved to Glutamate(vesicular) (L-Glutamate) by vGLUT (SLC17A7, SLC17A6, SLC17A8).

Metabolites:
  L-Glutamine (C00064)
  L-Glutamate (C00025)

Genes:
  GLS; glutaminase (GeneID 2744)
  GLS2; glutaminase 2 (GeneID 27165)
  SLC17A7; solute carrier family 17 member 7 (GeneID 57030)
  SLC17A6; solute carrier family 17 member 6 (GeneID 57084)
  SLC17A8; solute carrier family 17 member 8 (GeneID 246213)

Network maps:
  Neuroactive ligand signaling (nt06544)

Pathways:
  Glutamatergic synapse (hsa04724)
  Neuroactive ligand signaling (hsa04082)

References:
  Gass JT and Olive MF. Glutamatergic substrates of drug addiction and alcoholism. Biochem Pharmacol 75:218-65 (2008) doi:10.1016/j.bcp.2007.06.039
  Pagonabarraga J et al. The role of glutamatergic neurotransmission in the motor and non-motor symptoms in Parkinson's disease: Clinical cases and a review of the literature. J Clin Neurosci 90:178-183 (2021) doi:10.1016/j.jocn.2021.05.056
